MNXR116310: RXN-10086.c

Reaction: acetyl-CoA + (2S)-methylsuccinyl-CoA = CoA + 4-methyl-3-oxoadipyl-CoA
Mass and charge balanced.
Compounds:
- acetyl-CoA (MNXM1104266; chebi:57288), C23H34N7O17P3S, charge -4, SMILES CC(=O)SCCNC(=O)CCNC(=O)[C@H](O)C(C)(C)COP(=O)([O-])OP(=O)([O-])OC[C@H]1O[C@@H](N2C=NC3=C2N=CN=C3N)[C@H](O)[C@@H]1OP(=O)([O-])[O-]
- (2S)-methylsuccinyl-CoA (MNXM1105876; chebi:84866), C26H37N7O19P3S, charge -5, SMILES C[C@@H](CC(=O)[O-])C(=O)SCCNC(=O)CCNC(=O)[C@H](O)C(C)(C)COP(=O)([O-])OP(=O)([O-])OC[C@H]1O[C@@H](N2C=NC3=C2N=CN=C3N)[C@H](O)[C@@H]1OP(=O)([O-])[O-]
- CoA (MNXM727276; chebi:57287), C21H32N7O16P3S, charge -4, SMILES CC(C)(COP(=O)([O-])OP(=O)([O-])OC[C@H]1O[C@@H](N2C=NC3=C2N=CN=C3N)[C@H](O)[C@@H]1OP(=O)([O-])[O-])[C@@H](O)C(=O)NCCC(=O)NCCS
- 4-methyl-3-oxoadipyl-CoA (MNXM8146; metacycM:CPD-10832), C28H39N7O20P3S, charge -5, SMILES CC(CC(=O)[O-])C(=O)CC(=O)SCCNC(=O)CCNC(=O)[C@H](O)C(C)(C)COP(=O)([O-])OP(=O)([O-])OC[C@H]1O[C@@H](N2C=NC3=C2N=CN=C3N)[C@H](O)[C@@H]1OP(=O)([O-])[O-]
EC numbers: 2.3.1.174 (3-oxoadipyl-CoA thiolase)

The same reaction in each source database:
- MetaCyc RXN-10086: (2S)-methylsuccinyl-CoA + acetyl-CoA <= 4-methyl-3-oxoadipyl-CoA + coenzyme A
- ModelSEED rxn20845 (RXN-10086.c): Acetyl-CoA + (2S)-Methylsuccinyl-CoA = CoA + 4-methyl-3-ketoadipyl-CoA
